Organism: Rattus norvegicus
Source: CORUM 5.0

Subunits:
- Cacng8
- Ppp3ca

Complex: Calcineurin (subunit CnA) -Cacng8 complex